TGFBR3L (Homo sapiens): relations recorded in Comparative Toxicogenomics Database

TGFBR3L is affected by 4,4'-sulfonyldiphenol [PMID 30616060].